Pathway: UMP biosynthesis via de novo pathway
Organism: Vibrio parahaemolyticus serotype O3:K6 (strain RIMD 2210633)

Class: Pyrimidine metabolism

Sub-pathway: (S)-dihydroorotate from bicarbonate
Step 1 of 3: Carbamoyl phosphate synthase small chain, gene carA (VP0470), UniProt Q87SF4, EC 6.3.5.5
  hydrogencarbonate + L-glutamine + 2 ATP + H2O = carbamoyl phosphate + L-glutamate + 2 ADP + phosphate + 2 H(+) [RHEA:18633]
  L-glutamine + H2O = L-glutamate + NH4(+) [RHEA:15889]
  Evidence for the pathway: by sequence model
Step 1 of 3: Carbamoyl phosphate synthase large chain, gene carB (VP0471), UniProt Q87SF3, EC 6.3.4.16, 6.3.5.5
  hydrogencarbonate + L-glutamine + 2 ATP + H2O = carbamoyl phosphate + L-glutamate + 2 ADP + phosphate + 2 H(+) [RHEA:18633]
  hydrogencarbonate + NH4(+) + 2 ATP = carbamoyl phosphate + 2 ADP + phosphate + 2 H(+) [RHEA:18029]
  Cofactors: Mg(2+), Mn(2+)
  Function: Large subunit of the glutamine-dependent carbamoyl phosphate synthetase (CPSase). CPSase catalyzes the formation of carbamoyl phosphate from the ammonia moiety of glutamine, carbonate, and phosphate donated by ATP, constituting the first step of 2 biosynthetic pathways, one leading to arginine and/or urea and the other to pyrimidine nucleotides. The large subunit (synthetase) binds the substrates ammonia (free or transferred from glutamine from the small subunit), hydrogencarbonate and ATP and carries out an ATP-coupled ligase reaction, activating hydrogencarbonate by forming carboxy phosphate which reacts with ammonia to form carbamoyl phosphate.
  Evidence for the pathway: by sequence model
Step 2 of 3: Aspartate carbamoyltransferase catalytic subunit, gene pyrB (VP2654), UniProt Q87LF8, EC 2.1.3.2
  carbamoyl phosphate + L-aspartate = N-carbamoyl-L-aspartate + phosphate + H(+) [RHEA:20013]
  Evidence for the pathway: by sequence model
Step 3 of 3: Dihydroorotase, gene pyrC (VPA0408), UniProt Q87J46, EC 3.5.2.3
  (S)-dihydroorotate + H2O = N-carbamoyl-L-aspartate + H(+) [RHEA:24296]
  Cofactors: Zn(2+)
  Evidence for the pathway: by sequence model

Sub-pathway: orotate from (S)-dihydroorotate (quinone route)
Step 1 of 1: Dihydroorotate dehydrogenase (quinone), gene pyrD (VP1601), UniProt Q87PB7, EC 1.3.5.2
  (S)-dihydroorotate + a quinone = orotate + a quinol [RHEA:30187]
  Cofactors: FMN
  Location: Cell membrane; Peripheral membrane protein
  Function: Catalyzes the conversion of dihydroorotate to orotate with quinone as electron acceptor.
  Evidence for the pathway: by sequence model

Sub-pathway: UMP from orotate
Step 1 of 2: Orotate phosphoribosyltransferase, gene pyrE (VP0178), UniProt Q87T92, EC 2.4.2.10
  orotidine 5'-phosphate + diphosphate = orotate + 5-phospho-alpha-D-ribose 1-diphosphate [RHEA:10380]
  Cofactors: Mg(2+)
  Evidence for the pathway: by sequence model
Step 2 of 2: Orotidine 5'-phosphate decarboxylase, gene pyrF (VP2026), UniProt Q87N49, EC 4.1.1.23
  orotidine 5'-phosphate + H(+) = UMP + CO2 [RHEA:11596]
  Function: Catalyzes the decarboxylation of orotidine 5'-monophosphate (OMP) to uridine 5'-monophosphate (UMP).
  Evidence for the pathway: by sequence model
